Caption: Metabolic reconstruction and the proposed exchange of phytohormone, nitrogen, sulfur, phosphorus, and vitamin B12 between P. haitanensis symbionts and the host. Blue, phytohormone metabolism; orange, Vitamin B12 biosynthesis; purple, sulfur metabolism; pink, phosphorus metabolism; and deep red, nitrogen metabolism. TAM pathway, Tryptamine pathway; IAM pathway, Indole-3-acetamide pathway; DMB, 5,6-dimethylbenzimidazole; DOP, dissolved organic phosphorus; ACC, 1-aminocyclopropane-1-carboxylate. Lineages within the taurine metabolism box contain genes encoding for the taurine transporter (tauACB) and taurine dioxygenase (tauD). The morphology of Pyropia haitanensis is presented in .
Paper: Metagenome-Assembled Genomes From Pyropia haitanensis Microbiome Provide Insights Into the Potential Metabolic Functions to the Seaweed. Junhao Wang, et al. Front Microbiol. 2022;13:857901. PMC8984609, F3
Pathway figure: Metagenome-Assembled Genomes From Pyropia haitanensis Microbiome Provide Insights Into the Potential Metabolic Functions to the Seaweed
